S-adenosylmethioninamine biosynthesis in Thermococcus onnurineus (strain NA1)

Class: Amine and polyamine biosynthesis

Sub-pathway: S-adenosylmethioninamine from S-adenosyl-L-methionine
Step 1 of 1: S-adenosylmethionine decarboxylase proenzyme, gene speH (TON_1742), UniProt B6YV04, EC 4.1.1.50
  S-adenosyl-L-methionine + H(+) = S-adenosyl 3-(methylsulfanyl)propylamine + CO2 [RHEA:15981]
  Cofactors: pyruvate
  Evidence for the pathway: by sequence model
